Risarestat (INN)
KEGG drug D01715
Also called: CT 112

Properties:
  Formula: C16H21NO4S
  Exact mass: 323.1191
  Mol weight: 323.41

Efficacy:
  Hypoglycemic, Aldose reductase inhibitor

Targets:
  AKR1B1

Pathways of the targets:
  Fructose and mannose metabolism (hsa00051)
  Galactose metabolism (hsa00052)

Class:
  Antidiabetic agent
  DG01882  Aldose reductase inhibitor

Classification:
  Drug groups > Antidiabetic agent > DG01882  Aldose reductase inhibitor
  Target-based classification of drugs > Enzymes > Oxidoreductases (EC1) > Dehydrogenases > AKR1B1

Cross-references:
  CAS: 79714-31-1
  PubChem: 7848778
  LigandBox: D01715
  NIKKAJI: J22.088D
